EST12 regulates Myc expression and enhances anti-mycobacterial inflammatory response via RACK1-JNK-AP1-Myc immune pathway
EST12 regulates Myc expression and enhances anti-mycobacterial inflammatory response via RACK1-JNK-AP1-Myc immune pathway. Jian Wu, et al. Front Immunol. 2022;13:943174. PMC9393728, F8

Schematic diagram of EST12-induced anti-M.tb immune effect through RACK1-JNK-AP1-Myc signaling axis.

Automatic matches of the figure's words to Homo sapiens gene names (unchecked): RACK1, MYC, TNF
